One subsystem of iIS312_Epimastigote, a genome-scale metabolic model of Trypanosoma cruzi Dm28c: 3 reactions and 3 genes.

1. Valyl-tRNA synthetase, EC 6.1.1.9
   ATP C10H12N5O13P3 + TRNA(Val) + L-Valine → AMP C10H12N5O7P + Diphosphate + L-Valyl-tRNA(Val)  (cytosol)
   Genes: TCDM_14317

2. Leucyl-tRNA synthetase, EC 6.1.1.4
   ATP C10H12N5O13P3 + L-Leucine + TRNA(Leu) → AMP C10H12N5O7P + L-Leucyl-tRNA(Leu) + Diphosphate  (cytosol)
   Genes: TCDM_08673

3. Isoleucyl-tRNA synthetase, EC 6.1.1.5
   ATP C10H12N5O13P3 + L-Isoleucine + TRNA(Ile) → AMP C10H12N5O7P + L-Isoleucyl-tRNA(Ile) + Diphosphate  (cytosol)
   Genes: TCDM_03509

Subsystem: *Valine, leucine, and isoleucine biosynthesis